Organism: Homo sapiens

Causal relations, from stimulus to outcome:
1. IL6 (Interleukin-6) [extracellular] up-regulates IL6R [receptor] by binding.
  Evidence (PMID 8676083; Homo sapiens, neuron, brain): We first observed that cultured mouse embryonic dorsal root ganglia exhibited dramatic neurite extension by simultaneous addition of il-6 and soluble il-6r (sil-6r), a complex that is known to interact with and activate a signal transducing receptor component, gp130
  Evidence (PMID 15895091; Homo sapiens): We show that the augmentation of the il6 signal by recombinant il6 receptors (ril6r) delivery allows the functional recovery of phagocytes in a peritonitis mouse model.
  Evidence (PMID 23663276; Homo sapiens, muscle, skeletal muscle): In classical il-6 signaling, the cytokine first binds to the membrane-bound il-6 receptor (il-6r;cd126) that is induced to associate with a homodimer of gp130 which then transmits the intracellular signal.
2. CTF1 (Cardiotrophin-1) [extracellular] up-regulates LIFR [receptor] by binding.
  Evidence (PMID 11834704; Homo sapiens): We conclude that gp130/lif receptor and et(a) receptor activation are essential for cardiac fibroblast growth by ct-1
3. CTF1 [extracellular] up-regulates IL6ST [receptor] by binding.
  Evidence (PMID 9030543; Homo sapiens): In the cos-7 cell line demonstrate that gp130-gp190 heterocomplex formation is essential for ct-1 signaling
4. SOCS1 (Suppressor of cytokine signaling 1) down-regulates JAK1 by binding.
  Evidence (PMID 11133764; Homo sapiens): Jab/socs1/ssi-1 is an il-2 induced inhibitor of il-2 signaling that functions by inhibiting jak kinase activity
  Evidence (PMID 23663276; Homo sapiens): Socs1 and socs3 target jak1 and gp130, respectively, near the plasma membrane to prevent cytoplasmic stats from being activated, whereas pias1 principally targets activated stat1 in the cell nucleus and prevents it from binding to dna.
5. SRC (Proto-oncogene tyrosine-protein kinase Src) up-regulates the activity of SHC1 by phosphorylation at Tyr349 (EEPPDHQyYNDFPGK), Tyr350 (EPPDHQYyNDFPGKE).
  Evidence (PMID 8939605; Homo sapiens): Here, we report the identification of two major and novel Shc tyrosine phosphorylation sites, Y239 and Y240. Y239/240 are co-ordinately phosphorylated by the src protein-tyrosine kinase in vitro, and in response to epidermal growth factor stimulation or in v-src-transformed cells in vivo. phosphorylation of y317 has been implicated in grb2 binding and activation of the ras pathway.
6. SRC up-regulates the activity of STAT3 by phosphorylation at Tyr705 (DPGSAAPyLKTKFIC).
  Evidence (PMID 9566874; Mus musculus, NIH-3T3 cell): Previous studies have demonstrated that one STAT family member, Stat3, possesses constitutively elevated tyrosine phosphorylation and DNA-binding activity in fibroblasts stably transformed by the Src oncoprotein.We conclude that Stat3 activation by the Src oncoprotein leads to specific gene regulation and that Stat3 is one of the critical signaling pathways involved in Src oncogenesis.
  Evidence (PMID 14551213; Homo sapiens, HEK-293 cell): In the present study, we have delineated the mechanism by which Galpha16 stimulates STAT3 in human embryonic kidney 293 cells. A constitutively active Galpha16 mutant, Galpha16QL, stimulated STAT3-dependent luciferase activity as well as the phosphorylation of STAT3 at both Tyr705 and Ser727.The involvement of tyrosine kinases such as c-Src and Janus kinase 2 and 3 (JAK2 and JAK3) in Galpha16QL-induced activation of STAT3 was illustrated by the combined use of selective inhibitors and dominant negative mutants.
7. PIAS3 (E3 SUMO-protein ligase PIAS3) down-regulates STAT3 by sumoylation.
  Evidence (PMID 15138572; Homo sapiens): Stat3 mediated signaling pathways can be inhibited by pias3 (protein inhibitor of activated stat3), which was recently found to regulate protein stability and function by its sumo (small-ubiquitin like modifiers) ligase activity in promoting sumoylation of important nuclear proteins.
8. PIAS3 down-regulates the activity of STAT3 by binding.
  Evidence (PMID 9388184; Homo sapiens): PIAS3 blocked the DNA- binding activity of Stat3 and inhibited Stat3-mediated gene activation. Although Stat1 is also phosphorylated in response to IL-6, PIAS3 did not interact with Stat1 or affect its DNA-binding or transcriptional activity. The results indicate that PIAS3 is a specific inhibitor of Stat3.
9. IL6R (Interleukin-6 receptor subunit alpha) [receptor] up-regulates IL6ST [receptor] by binding.
  Evidence (PMID 11238858; Homo sapiens, lymphoma cell): Part of the receptor for interleukin 6. Binds to il6 with low affinity, but does not transduce a signal. Signal activation necessitate an association with il6st. Activation may lead to the regulation of the immune response, acute-phase reactions and hematopoiesis.
  Evidence (PMID 23663276; Homo sapiens): In classical il-6 signaling, the cytokine first binds to the membrane-bound il-6 receptor (il-6r;cd126) that is induced to associate with a homodimer of gp130 which then transmits the intracellular signal.
10. IL6ST (Interleukin-6 receptor subunit beta) [receptor] up-regulates SHC1 by binding.
  Evidence (PMID 9126968; Homo sapiens): Shc mediates IL-6 signaling by interacting with gp130 and Jak2 kinase.
11. IL6ST [receptor] up-regulates JAK1 by binding.
  Evidence (PMID 24710148; Homo sapiens): The binding of lif to the lifr induces its heterodimerization with gp130. The formation of this complex results in the activation of the receptor-associated janus kinases (jaks), in the phosphorylation of receptor docking sites, and finally in the recruitment of src homology-2 (sh2) domain containing proteins such as stat3 (signal transducer and activator of transcription 3).
12. IL6ST [receptor] up-regulates JAK1.
  Evidence (PMID 23663276; Homo sapiens, muscle, skeletal muscle): Il-6 family members typically signal through the common gp130 receptor, with the janus kinase/signal transducer and activator of transcription (jak/stat) pathway being the major intracellular mediator of their effects.
13. IL6ST [receptor] up-regulates the activity of IL6ST [receptor] by phosphorylation at Ser661 (NVPDPSKsHIAQWSP), Ser659 (WPNVPDPsKSHIAQW).
  Evidence (PMID 8511589; in vitro): The biological functions of interleukin-6 (IL-6) are mediated through a signal-transducing component of the IL-6 receptor, gp130, which is associated with the ligand-occupied IL-6 receptor (IL-6R) protein. Binding of IL-6 to IL-6R induced disulfide-linked homodimerization of gp130. Tyrosine kinase activity was associated with dimerized but not monomeric gp130 protein. Substitution of serine for proline residues 656 and 658 in the cytoplasmic motif abolished tyrosine kinase activation and cellular responses but not homodimerization of gp130.
14. LIFR (Leukemia inhibitory factor receptor) [receptor] up-regulates IL6ST [receptor] by binding.
  Evidence (PMID 24710148; Homo sapiens): The binding of lif to the lifr induces its heterodimerization with gp130. The formation of this complex results in the activation of the receptor-associated janus kinases (jaks), in the phosphorylation of receptor docking sites, and finally in the recruitment of src homology-2 (sh2) domain containing proteins such as stat3 (signal transducer and activator of transcription 3).
15. JAK1 (Tyrosine-protein kinase JAK1) up-regulates the activity of STAT3 by binding.
  Evidence (PMID 24710148; Homo sapiens): The binding of lif to the lifr induces its heterodimerization with gp130. The formation of this complex results in the activation of the receptor-associated janus kinases (jaks), in the phosphorylation of receptor docking sites, and finally in the recruitment of src homology-2 (sh2) domain containing proteins such as stat3 (signal transducer and activator of transcription 3).
16. JAK1 up-regulates the activity of STAT3 by phosphorylation at Tyr705 (DPGSAAPyLKTKFIC).
  Evidence (PMID 19723038; Homo sapiens): The activation of stat-3 is regulated by phosphorylation of tyrosine 705 by receptor and nonreceptor protein tyrosine kinases. These include epidermal growth factor receptor (egfr) kinase, src, janus-activated kinases (jak), and extracellular signal-regulated kinase (erk).
17. SHC1 (SHC-transforming protein 1) up-regulates GRB2 by binding.
  Evidence (PMID 24737791; Homo sapiens, T-lymphocyte, leukemia cell, lymphoma cell): The signaling mechanism utilizes an adaptor protein, shc, which binds to a phosphotyrosine residue on the il-2/15r?, Resulting in activation of grb2 and onto akt via the shc-grb2-gab2-pi3k-akt signaling pathway to increase cell proliferation and/or survival
  Evidence (PMID 10207047; Homo sapiens, B-lymphocyte): The results indicate that ship, shc, and grb2 form a ternary complex in stimulated b cells, with grb2 stabilizing the interaction between shc and ship. The interactions between shc, grb2, and ship are therefore analogous to the interactions between shc, grb2, and sos. Shc and grb2 may help to localize ship to the cell membrane, regulating ship's inhibitory function following bcr stimulation.
  Evidence (PMID 17673906; Mus musculus, 3T3-Swiss albino cell): TGF-beta-induced ShcA phosphorylation induces ShcA association with Grb2 and Sos, thereby initiating the well-characterised pathway linking receptor tyrosine kinases with Erk MAP kinases.
18. STAT3 (Signal transducer and activator of transcription 3) increases the expression of SOCS3 by transcriptional regulation (indirect).
  Evidence (PMID 11159537; Homo sapiens): STAT3-mediated constitutive expression of SOCS-3 in cutaneous T-cell lymphoma.
19. STAT3 up-regulates Proliferation (phenotype) (indirect).
  Evidence (PMID 25194572; Homo sapiens, satellite cell): STAT3 signaling controls satellite cell expansion and skeletal muscle repair
20. SOCS3 (Suppressor of cytokine signaling 3) down-regulates the activity of JAK1 by binding.
  Evidence (PMID 23454976; Homo sapiens): SOCS3 binds specific receptor-JAK complexes to control cytokine signaling by direct kinase inhibition
21. GRB2 (Growth factor receptor-bound protein 2) up-regulates the activity of SOS1 by relocalization.
  Evidence (PMID 8479541; Homo sapiens; GRB2 associated guanine nucleotide exchange factor Sos activates Ras through the exchange of GDP for GTP): Furthermore, our results indicate that the interaction domains of sos1 and grb2 have evolved so as to bind ligands not with maximal strength but with specificities and affinities that maintain cooperativity. Grb2 binds and activates sos, which then activates ras, and this activates p110 independently of p85.
  Evidence (PMID 23452850; Mus musculus, embryonic cell line; GRB2 associated guanine nucleotide exchange factor Sos activates Ras through the exchange of GDP for GTP): Interaction domains of sos1/grb2 are finely tuned for cooperative control of embryonic stem cell fate.
22. SOS1 (Son of sevenless homolog 1) up-regulates the activity of NRAS as a guanine nucleotide exchange factor.
  Evidence (PMID 11560935; Homo sapiens, neuron): Sos and Ras-GRF are two families of guanine nucleotide exchange factors that activate Ras proteins in cells. Sos proteins are ubiquitously expressed and are activated in response to cell-surface tyrosine kinase stimulation Sos1 and Ras-GRF1 activate the Ras proteins Ha-Ras, N-Ras, and Ki-Ras
  Evidence (PMID 21779497; Homo sapiens): Grb2 binds and activates sos, which then activates ras, and this activates p110 independently of p85.
23. NRAS (GTPase NRas) up-regulates the activity of BRAF by binding.
  Evidence (PMID 21779497; Homo sapiens): The raf family of proteins (raf-1, a-raf, and b-raf) is serine/threonine kinases that bind to the effector region of ras-gtp, thus inducing translocation of the protein to the plasma membrane. Once there, raf proteins are activated and phosphorylated by different protein kinases.
24. BRAF (Serine/threonine-protein kinase B-raf) up-regulates the activity of MEK1/2 (protein family) by phosphorylation.
  Evidence (PMID 8413257; in vitro): Raf-1 phosphorylation of MEK activated it, as judged by its ability to stimulate the phosphorylation of myelin basic protein by glutathione S-transferase-ERK1.
  Evidence (PMID 8131746; Mus musculus): Activation of mek family kinases requires phosphorylation of two conserved ser/thr residueserine residues 218 and 222 of human mek1 are the primary sites for phosphorylation by c-raf.
25. BRAF up-regulates MEK1/2 (protein family) by phosphorylation.
  Evidence (PMID 8668348; Homo sapiens): We show that, consequently, b-raf interacts with mek-1 and mek-2 with a better affinity than does c-raf-1, thus strengthening the notion that b-raf is a stronger mek activator than c-raf-l.
26. MEK1/2 (protein family: MAP2K2, MAP2K1) up-regulates ERK1/2 (protein family) by phosphorylation.
  Evidence (PMID 11971971; Homo sapiens): Mapk1 is phosphorylated by map2k1/mek1 and map2k2/mek2 on thr-185 and tyr-187 in response to external stimuli like insulin or ngf. Both phosphorylations are required for activity.
27. ERK1/2 (protein family: MAPK3, MAPK1) down-regulates BRAF by phosphorylation at Thr401 (STTGLSAtPPASLPG).
  Evidence (PMID 21135229; Homo sapiens): We show that b-raf is a calcineurin substrate;among calcineurin target residues on b-raf is t401, a site of negative feedback phosphorylation by erk1/2. Blocking calcineurin activity in _ cells prevents dephosphorylation of b-raf t401 and decreases b-raf and erk1/2 activities.
28. ERK1/2 (protein family) up-regulates the activity of ELK1 [nuclear factor] by phosphorylation.
  Evidence (PMID 23616010; Homo sapiens): Erk also undergoes rapid translocation into the nucleus, where it phosphorylates and activates a variety of transcription factor targets, including sp1, e2f, elk-1, and ap1.
29. ELK1 (ETS domain-containing protein Elk-1) [nuclear factor] up-regulates Cell_growth (phenotype) (indirect).
  Evidence (PMID 23426362; Homo sapiens): AR required ELK1 to up-regulate a major subset of its target genes that was strongly and primarily enriched for cell growth functions

Genes: BRAF, CTF1, ELK1, GRB2, IL6, IL6R, IL6ST, JAK1, LIFR, MAP2K1, MAP2K2, MAPK1, MAPK3, NRAS, PIAS3, SHC1, SOCS1, SOCS3, SOS1, SRC, STAT3

Pathway: IL6 Signaling
SIGNOR pathway: SIGNOR-IL6

IL(Interleukin)-6 is a pleiotropic cytokine playing a role in many physiological and pathological processes, including inflammation, hematopoiesis, and oncogenesis It participates in the regulation of cell growth, gene activation, proliferation, survival, and differentiation. IL-6 belongs to a family of related cytokines that includes leukemia inhibitory factor (LIF), oncostatin M (OSM), cardiotrophin-1 (CTF1), ciliary neurotrophic factor (CNTF) etc. all of which initiate signaling through a signal transducing receptor (gp130, LIFR, OSMR). IL-6, IL-11 and CNTF first bind specifically to their respective non-signaling α-receptor subunits that are involved in recognition of the IL-6-type cytokines (IL-6Rα, IL11Rα, and CNTFRα). IL-6 stimulates homodimerization of gp130/IL6ST resulting in the activation of the JAK/STAT (Janus kinase/signal transducer and activator of transcription). Other cytokines of the family (e.g., LIF, CTF1, CNTF, OSM) stimulate heterodimerization of LIFR and gp130. The signal transducing chains gp130, LIFR and OSMR binds to JAK1, JAK2 and TYK2 . Among these, JAK1 plays an essential role in IL6 signalling. All IL-6-type cytokines potently activate STAT3, and STAT1. SOCS proteins are the feedback inhibitors. SOCS1 and SOCS3 are functionally related and inhibit IL-6-type cytokine signalling. Gp130 is ubiquitously expressed and the specific cell response to a given IL-6 type cytokine, is the result of the restricted expression of the other receptor subunits (the alfa -receptor).